# Burn-McKeown syndrome
KEGG disease H01839
Category: Congenital malformation

Burn-McKeown syndrome (BMKS) is a rare autosomal-recessive malformative craniofacial disorder characterized by choanal atresia, sensorineural deafness, cardiac defects, and typical craniofacial dysmorphisms, consisting of narrow palpebral fissures, coloboma of the lower eyelids, a prominent nose with high nasal bridge, short philtrum, cleft lip and/or palate, and large and protruding ears. All patients have normal intellectual development; Treacher Collins syndrome is therefore a possible differential diagnosis. Mutations in TXNL4A, encoding a protein of the major spliceosome, have been identified as the cause of BMKS.

Genes:
* TXNL4A (thioredoxin like 4A)

Pathways:
* Spliceosome (hsa03040)

Classification:
* Human diseases in ICD-11 classification > 20 Developmental anomalies > Multiple developmental anomalies or syndromes > LD2F  Syndromes with multiple structural anomalies, without predominant body system involvement

Cross-references:
* ICD-11: LD2F.1Y
* MeSH: C537411
* OMIM: 608572

References:
* Lehalle D et al. A review of craniofacial disorders caused by spliceosomal defects. Clin Genet 88:405-15 (2015) doi:10.1111/cge.12596
* Wieczorek D et al. Compound heterozygosity of low-frequency promoter deletions and rare loss-of-function mutations in TXNL4A causes Burn-McKeown syndrome. Am J Hum Genet 95:698-707 (2014) doi:10.1016/j.ajhg.2014.10.014
* Ludecke HJ and Wieczorek D. Burn-McKeown Syndrome GeneReviews (1993)
* Burn J et al. New dysmorphic syndrome with choanal atresia in siblings. Clin Dysmorphol 1:137-44 (1992) PMID:1342861
